stellatic acid biosynthesis

Organisms with evidence: Saccharomyces cerevisiae, Homo sapiens, Hevea brasiliensis, Penicillium aethiopicum, Arabidopsis thaliana, Methanothermobacter marburgensis str. Marburg, Mentha x piperita, Capsicum annuum, Artemisia annua, Escherichia coli str. K-12 substr. MG1655, Ips pini, Clarkia breweri, Aspergillus stellatus, Ginkgo biloba, Mycobacterium tuberculosis H37Rv, Solanum lycopersicum, Diaporthe amygdali, Croton sublyratus, Pantoea agglomerans, Rhodobacter capsulatus, Alternaria brassicicola ATCC 96836, Penicillium paxilli ATCC 26601, Aspergillus clavatus, Aeropyrum pernix
Source: MetaCyc
The source copy stores no step order; order and directions below are inferred from shared metabolites.

Identifier: PWY-7736
Pathway class: Sesquiterpenoid Biosynthesis
Expected taxonomic range: Fungi

Reaction steps:
1. prenyl diphosphate + isopentenyl diphosphate => geranyl diphosphate + diphosphate (EC 2.5.1.1; GPPSYN-RXN)
   enzyme: dimethylallyltransferase [Saccharomyces cerevisiae], encoded by FPP1 (YJL167W); located in cytoplasm
   enzyme: dimethylallyltransferase [Homo sapiens], encoded by FDPS (P14324); cofactors: Mg2+
   enzyme: geranyl pyrophosphate synthase [Hevea brasiliensis], encoded by hbgg (Q94ID7)
   enzyme: geranyl diphosphate synthase [Penicillium aethiopicum], encoded by VrtD (D7PHZ5)
   enzyme: geranylpyrophosphate synthase [Arabidopsis thaliana], encoded by GPPS (At2g34630); located in chloroplast
   enzyme: dimethylallyltranstransferase [Methanothermobacter marburgensis], encoded by idsA (MTBMA_c05390); activated by Mn2+ (allosteric), Mg2+ (allosteric)
   enzyme: geranyl pyrophosphate synthase [Mentha x piperita], encoded by GPPS-lsu (Q9SBR3) + GPPS-ssu (Q9SBR4); inhibited by zoledronate (competitive), pamidronate, minodronate (competitive), alendronate, herbicide 14A, risedronate
   enzyme: geranyl diphosphate synthase, gene not recorded (protein GPPS.SSU + GPPS.LSU)
   enzyme: geranyl diphosphate synthase, gene not recorded (protein stellata-2,6,19-triene synthase); cofactors: Mg2+
   enzyme: geranyl pyrophosphate synthase [Capsicum annuum], encoded by GGPPS (P80042)
   enzyme: dimethylallyltransferase [Homo sapiens], encoded by GGPS1 (O95749)
   enzyme: dimethylallyltranstransferase [Artemisia annua], encoded by FPS1 (CTI12_AA043570)
   enzyme: dimethylallyltranstransferase [Arabidopsis thaliana], encoded by FPS1 (At5g47770)
   enzyme: geranyl diphosphate synthase [Escherichia coli], encoded by ispA (b0421); cofactors: Mg2+; inhibited by iodoacetamide; located in cytosol
   enzyme: geranyl diphosphate synthase [Ips pini], encoded by GPPS (Q58GE8)
   enzyme: geranyl diphosphate synthase [Clarkia breweri], encoded by GPPS.LSU, GPPS.SSU
   enzyme: geranyl diphosphate synthase [Aspergillus stellatus], encoded by Stl-SS
2. geranyl diphosphate + isopentenyl diphosphate => (2E,6E)-farnesyl diphosphate + diphosphate (EC 2.5.1.10; FPPSYN-RXN)
   enzyme: farnesyl diphosphate synthase, gene not recorded (protein stellata-2,6,19-triene synthase); cofactors: Mg2+
   enzyme: ω,E,E-farnesyl diphosphate synthase [Homo sapiens], encoded by GGPS1 (O95749)
   enzyme: ω,E,E-farnesyl diphosphate synthase [Ginkgo biloba], encoded by FPS (Q5YJK5); located in cytosol
   enzyme: ω,E,E-farnesyl diphosphate synthase [Mycobacterium tuberculosis], encoded by Rv3398c; cofactors: Mg2+
   enzyme: ω,E,E-farnesyl diphosphate synthase [Capsicum annuum], encoded by GGPPS (P80042)
   enzyme: ω,E,E-farnesyl diphosphate synthase [Arabidopsis thaliana], encoded by FPS1 (At5g47770), FPS2 (At4g17190)
   enzyme: ω,E,E-farnesyl diphosphate synthase [Methanothermobacter marburgensis], encoded by idsA (MTBMA_c05390); activated by Mg2+ (allosteric), Mn2+ (allosteric)
   enzyme: farnesyl diphosphate synthase [Escherichia coli], encoded by ispA (b0421); cofactors: Mg2+; inhibited by iodoacetamide; located in cytosol
   enzyme: ω,E,E-farnesyl diphosphate synthase [Homo sapiens], encoded by FDPS (P14324); cofactors: Mg2+
   enzyme: farnesyl pyrophosphate synthase [Hevea brasiliensis], encoded by hbgg (Q94ID7)
   enzyme: farnesyl diphosphate synthase, gene not recorded (protein phomopsene synthase)
   enzyme: ω,E,E-farnesyl diphosphate synthase [Saccharomyces cerevisiae], encoded by FPP1 (YJL167W); located in cytoplasm
   enzyme: farnesyl diphosphate synthase [Solanum lycopersicum], encoded by LeFPS1 (O65004); cofactors: Mg2+
   enzyme: farnesyl diphosphate synthase [Diaporthe amygdali], encoded by PS
   enzyme: farnesyl diphosphate synthase [Aspergillus stellatus], encoded by Stl-SS
3. (2E,6E)-farnesyl diphosphate + isopentenyl diphosphate => geranylgeranyl diphosphate + diphosphate (EC 2.5.1.29; FARNESYLTRANSTRANSFERASE-RXN)
   enzyme: ω,E,E,E-geranyl-geranyl diphosphate synthase [Methanothermobacter marburgensis], encoded by idsA (MTBMA_c05390); activated by Mn2+ (allosteric), Mg2+ (allosteric)
   enzyme: farnesyltranstransferase [Homo sapiens], encoded by GGPS1 (O95749)
   enzyme: geranylgeranyl pyrophosphate synthase [Arabidopsis thaliana], encoded by GGPS3 (At3g14550), GGPS1 (At4g36810); located in chloroplast, etioplast
   enzyme: geranylgeranyl diohosphate synthase, gene not recorded (protein phomopsene synthase)
   enzyme: geranylgeranyl pyrophosphate synthase [Arabidopsis thaliana], encoded by GGPS2 (At2g23800), GGPS4 (At2g18640); located in endoplasmic reticulum
   enzyme: geranylgeranyl pyrophosphate synthase [Croton sublyratus], encoded by GGPP (Q9SSU0)
   enzyme: geranylgeranyl diphosphate synthase [Pantoea agglomerans], encoded by crtE (P22873)
   enzyme: farnesyltranstransferase [Rhodobacter capsulatus], encoded by crtE (RCAP_rcc00684)
   enzyme: geranylgeranyl pyrophosphate synthase [Capsicum annuum], encoded by GGPPS (P80042)
   enzyme: geranylgeranyl pyrophosphate synthase [Hevea brasiliensis], encoded by hbgg (Q94ID7)
   enzyme: farnesyltranstransferase [Saccharomyces cerevisiae], encoded by BTS1 (YPL069C)
   enzyme: fusicoccadiene synthase [Diaporthe amygdali], encoded by PaDC4:GGS (A2PZA5)
   enzyme: geranylgeranyl diphosphate synthase [Alternaria brassicicola ATCC 96836], encoded by FS (C9K2Q3)
   enzyme: geranylgeranyl pyrophosphate synthase [Arabidopsis thaliana], encoded by GGPS6 (At1g49530); located in mitochondrion
   enzyme: geranylgeranyl diphosphate synthase [Penicillium paxilli ATCC 26601], encoded by paxG (Q9C446); located in peroxisome
   enzyme: geranylgeranyl diphosphate synthase [Aspergillus clavatus], encoded by OC (ACLA_076850); cofactors: Mg2+
   enzyme: geranylgeranyl diphosphate synthase, gene not recorded (protein stellata-2,6,19-triene synthase); cofactors: Mg2+
   enzyme: geranylgeranyl pyrophosphate synthase [Diaporthe amygdali], encoded by PS
   enzyme: geranylgeranyl pyrophosphate synthase [Aspergillus stellatus], encoded by Stl-SS
4. isopentenyl diphosphate + geranylgeranyl diphosphate => geranylfarnesyl diphosphate + diphosphate (EC 2.5.1.81; RXN-8813)
   enzyme: geranylfarnesyl diphosphate synthase, gene not recorded (protein stellata-2,6,19-triene synthase); cofactors: Mg2+
   enzyme: geranylgeranyl diphosphate prenyltransferase [Aspergillus clavatus], encoded by OC (ACLA_076850); cofactors: Mg2+
   enzyme: geranylfarnesyl diphosphate synthase [Aeropyrum pernix], encoded by fgs (Q9UWR6)
   enzyme: geranylgeranyl diphosphate prenyltransferase [Aspergillus stellatus], encoded by Stl-SS
5. geranylfarnesyl diphosphate => stellata-2,6,19-triene + diphosphate (EC 4.2.3.178; RXN-17161)
   enzyme: stellata-2,6,19-triene synthase, gene not recorded; cofactors: Mg2+
   enzyme: stellata-2,6,19-triene synthase [Aspergillus stellatus], encoded by Stl-SS
6. stellata-2,6,19-triene + a reduced [NADPH-hemoprotein reductase] + oxygen => stellatic alcohol + an oxidized [NADPH-hemoprotein reductase] + H2O (EC 1.14.14.-; RXN-17162)
   enzyme: stellata-2,6,19-triene monooxygenase [Aspergillus stellatus], encoded by Stl-450
7. stellatic alcohol + a reduced [NADPH-hemoprotein reductase] + oxygen => stellatic aldehyde + an oxidized [NADPH-hemoprotein reductase] + 2 H2O (EC 1.14.14.-; RXN-17163)
   enzyme: stellata-2,6,19-triene monooxygenase [Aspergillus stellatus], encoded by Stl-450
8. stellatic aldehyde + a reduced [NADPH-hemoprotein reductase] + oxygen => stellatate + an oxidized [NADPH-hemoprotein reductase] + H2O + H+ (EC 1.14.14.-; RXN-17164)
   enzyme: stellata-2,6,19-triene monooxygenase [Aspergillus stellatus], encoded by Stl-450

Genes (33): FPP1, FDPS, hbgg, VrtD, GPPS, idsA, GPPS-lsu, GPPS-ssu, GGPPS, GGPS1, FPS1, ispA, GPPS.LSU, GPPS.SSU, Stl-SS, FPS, Rv3398c, FPS2, LeFPS1, PS, GGPS3, GGPS2, GGPP, crtE, BTS1, PaDC4:GGS, FS, GGPS6, paxG, OC, GGPS4, fgs, Stl-450
